A compound

## Properties
  Formula: C44H80N2O15
  Exact mass: 876.5559
  Mol weight: 877.11
  Sequence: 0 Pyk  1 Mtk  2 Mtn  3 Mte  4 Mtk  5 Mtk  6 Mtn
  Type: PK
  Organism: Micromonospora megalomicea subsp. nigra

## Reactions
  this compound <=> Megalomicin B (R06503)
  this compound <=> Megalomicin C1 (R06504)
  this compound <=> Megalomicin C2 (R06505)
  Erythromycin C + dTDP-L-megosamine <=> this compound + dTDP (R06506)

## Pathways
  Biosynthesis of 12-, 14- and 16-membered macrolides (map00522)
  Biosynthesis of secondary metabolites (map01110)

## Classification
  Lipids > PK  Polyketides > PK04 Macrolides and lactone polyketides

This compound is Megalomicin A.
KEGG compound C11985

## Cross-references
  CAS: 28022-11-9
  PubChem: 14146
  LIPIDMAPS: LMPK04000026
  NIKKAJI: J19.399B
